Pathway: pentose phosphate pathway
Organism: Klebsiella pneumoniae

Class: Carbohydrate degradation

Sub-pathway: D-ribulose 5-phosphate from D-glucose 6-phosphate (oxidative stage)
Step 3 of 3: 6-phosphogluconate dehydrogenase, decarboxylating, gene gnd, UniProt P41576, EC 1.1.1.44
  6-phospho-D-gluconate + NADP(+) = D-ribulose 5-phosphate + CO2 + NADPH [RHEA:10116]
  Evidence for the pathway: by similarity
